Machine Learning Identifies Clinical and Genetic Factors Associated With Anthracycline Cardiotoxicity in Pediatric Cancer Survivors
PMC8352204

Possible Homo sapiens genes, matched automatically to the figure's text: ZNF827, ZNF71, CELF4, FCF1, ARNT, CYBA, MCU, SEC62, ENDOG, MYB, GJB7, DYNAP, LITAF, MED10, TGM3, UACA, TGM1, CABYR, MLH1, PMS1
